Organism: Clostridium botulinum (strain Loch Maree / Type A3)

Member: D-alanine--D-alanine ligase, gene ddl (CLK_3656), UniProt B1KV16, EC 6.3.2.4
  2 D-alanine + ATP = D-alanyl-D-alanine + ADP + phosphate + H(+) [RHEA:11224]
  Cofactors: Mg(2+), Mn(2+)
  Location: Cytoplasm
  Evidence for the pathway: by sequence model
Member: UDP-N-acetylenolpyruvoylglucosamine reductase, gene murB (CLK_2810), UniProt B1L271, EC 1.3.1.98
  UDP-N-acetyl-alpha-D-muramate + NADP(+) = UDP-N-acetyl-3-O-(1-carboxyvinyl)-alpha-D-glucosamine + NADPH + H(+) [RHEA:12248]
  Cofactors: FAD
  Location: Cytoplasm
  Evidence for the pathway: by sequence model
Member: UDP-N-acetylmuramate--L-alanine ligase, gene murC (CLK_3017), UniProt B1KTF0, EC 6.3.2.8
  UDP-N-acetyl-alpha-D-muramate + L-alanine + ATP = UDP-N-acetyl-alpha-D-muramoyl-L-alanine + ADP + phosphate + H(+) [RHEA:23372]
  Location: Cytoplasm
  Function: Cell wall formation.
  Evidence for the pathway: by sequence model
Member: UDP-N-acetylmuramoylalanine--D-glutamate ligase, gene murD (CLK_2981), UniProt B1KTB9, EC 6.3.2.9
  UDP-N-acetyl-alpha-D-muramoyl-L-alanine + D-glutamate + ATP = UDP-N-acetyl-alpha-D-muramoyl-L-alanyl-D-glutamate + ADP + phosphate + H(+) [RHEA:16429]
  Location: Cytoplasm
  Evidence for the pathway: by sequence model
Member: UDP-N-acetylglucosamine--N-acetylmuramyl-(pentapeptide) pyrophosphoryl-undecaprenol N-acetylglucosamine transferase, gene murG (CLK_2146), UniProt B1KYH7, EC 2.4.1.227
  di-trans,octa-cis-undecaprenyl diphospho-N-acetyl-alpha-D-muramoyl-L-alanyl-D-glutamyl-meso-2,6-diaminopimeloyl-D-alanyl-D-alanine + UDP-N-acetyl-alpha-D-glucosamine = di-trans,octa-cis-undecaprenyl diphospho-[N-acetyl-alpha-D-glucosaminyl-(1->4)]-N-acetyl-alpha-D-muramoyl-L-alanyl-D-glutamyl-meso-2,6-diaminopimeloyl-D-alanyl-D-alanine + UDP + H(+) [RHEA:31227]
  Location: Cell membrane; Peripheral membrane protein; Cytoplasmic side
  Function: Cell wall formation. Catalyzes the transfer of a GlcNAc subunit on undecaprenyl-pyrophosphoryl-MurNAc-pentapeptide (lipid intermediate I) to form undecaprenyl-pyrophosphoryl-MurNAc-(pentapeptide)GlcNAc (lipid intermediate II).
  Evidence for the pathway: by sequence model
Member: Glutamate racemase, gene murI (CLK_3032), UniProt B1KTG4, EC 5.1.1.3
  L-glutamate = D-glutamate [RHEA:12813]
  Function: Provides the (R)-glutamate required for cell wall biosynthesis.
  Evidence for the pathway: by sequence model

Pathway: peptidoglycan biosynthesis (cell wall biogenesis) in Clostridium botulinum (strain Loch Maree / Type A3).
